NAPA: pathway-derived functional interactions
Reactome functional interaction network. Organism: Homo sapiens.

NAPA is functionally linked, without direction, to [same complex, shared input] BET1, BET1L, BLOC1S1, BLOC1S3, BLOC1S4, BLOC1S6, BNIP1, DTNBP1, GOSR1, GOSR2, NSF, SCFD1, SEC22B, STX10, STX16, STX18, STX5, STX6, TXNDC5, USE1, VAMP3, VAMP4, VTI1A, YKT6.